ovol1a (ZFIN:ZDB-GENE-031010-37)
Organism: Danio rerio
Type: Gene Ontology causal activity model

Annotated activities:
- ovol1a acts causally upstream of or within neural crest cell migration [PMID 20463035]
- ovol1a acts causally upstream of or within pigment cell development [PMID 20463035]
- ovol1a acts causally upstream of or within establishment of protein localization to membrane [PMID 20463035]
Other statements:
- ovol1a (located in nucleus) [PMID 20463035]